# KIDINS220
Organism: Homo sapiens
Protein name: Kinase D-interacting substrate of 220 kDa

Ligands in cell-cell communication lists:
1. NGF (Beta-nerve growth factor): listed by CellTalkDB, LIANA consensus, LRdb, OmniPath ligrecextra, Ramilowski 2015, iTALK; putative; stimulation; growth factor; PMID 32196115